MNXR134143: sugar-phosphatase

Reaction: beta-D-Thiogalactopyranoside + phosphate = beta-D-Thiogalactopyranoside 6-phosphate + H2O
Not balanced or not checked.
Compounds:
- beta-D-Thiogalactopyranoside (MNXM167298; sabiorkM:24677)
- phosphate (MNXM9; chebi:43474), HO4P, charge -2, SMILES [H]OP(=O)([O-])[O-]
- beta-D-Thiogalactopyranoside 6-phosphate (MNXM167299; sabiorkM:24731)
- H2O (WATER; mnx:WATER), H2O, charge 0, SMILES [H]O[H]
EC numbers: 3.1.3.23 (sugar-phosphatase)

The same reaction in each source database:
- SABIO-RK 9958: H2O + beta-D-Thiogalactopyranoside 6-phosphate = Phosphate + beta-D-Thiogalactopyranoside
